Compound: 8-Ethyl-12-methyl-3-vinylbacteriochlorophyllide d
KEGG compound C18157

Properties
  Formula: C33H32MgN4O3
  Exact mass: 556.2325
  Mol weight: 556.94

Reactions
  Chlorophyllide + H2O <=> 8-Ethyl-12-methyl-3-vinylbacteriochlorophyllide d + Methanol + CO2 (R09061, EC 3.1.1.100)
  8-Ethyl-12-methyl-3-vinylbacteriochlorophyllide d + S-Adenosyl-L-methionine <=> 8,12-Diethyl-3-vinylbacteriochlorophyllide d + S-Adenosyl-L-homocysteine (R11507, EC 2.1.1.331)
  8-Ethyl-12-methyl-3-vinylbacteriochlorophyllide d + H2O <=> 8-Ethyl-12-methylbacteriochlorophyllide d (R11510, EC 4.2.1.169)

Pathways
  Porphyrin metabolism (map00860)
  Biosynthesis of secondary metabolites (map01110)

Cross-references
  PubChem: 96024374
  ChEBI: 81548
